Organism: Homo sapiens
Source: CORUM
Cell line: in vitro
Purification: electron microscopy
Reference: PMID 35074483

Subunits (2):
- INS (insulin): Insulin
- INSR (insulin receptor): Insulin receptor; 2 copies

Complex: Insulin receptor-insulin complex
Insulin regulates glucose homeostasis via binding and activation of the insulin receptor at two distinct pairs of binding sites 1 and 2. This study used cryo-EM studies of full-length human insulin receptor (hIR) in an active state obtained at non-saturating, physiologically relevant insulin conditions. Insulin binds asymmetrically to the receptor under these conditions, occupying up to three of the four possible binding sites. Deletion analysis of the receptor together with site specific peptides and insulin analogs used in binding studies show that both sites 1 and 2 are required for high insulin affinity (PMID: 35074483). The insulin receptor is a tetramer of two alpha and two beta subunits. The INSR precursor is post-translationally cleaved into the alpha and beta subunits. There are two splice variants of INSR, a shorter variant A and a longer variant B. The longer B variant, which is the canonical sequence in Uniprot, contains a 12-residue extension at the C-terminus of the mature alpha chain. The complex used in this study contains the shorter variant A of the alpha chain. Insulin is a dimer of an A chain and a B chain. The insulin precursor is post-translationally cleaved into the A and B chains.
Functions: protein tyrosine kinase activity; insulin receptor signaling pathway; glucose homeostasis
Disease: Diabetes occurs when insulin levels are insufficient to regulate blood glucose levels or the insulin response is dysregulated causing a plethora of negative effects on (PMID: 35074483).
